Pathway: IMP biosynthesis via de novo pathway
Organism: Persephonella marina (strain DSM 14350 / EX-H1)

Class: Purine metabolism

Sub-pathway: 5-amino-1-(5-phospho-D-ribosyl)imidazole-4-carboxamide from 5-amino-1-(5-phospho-D-ribosyl)imidazole-4-carboxylate
Step 1 of 2: Phosphoribosylaminoimidazole-succinocarboxamide synthase, gene purC (PERMA_0523), UniProt C0QUE7, EC 6.3.2.6
  5-amino-1-(5-phospho-D-ribosyl)imidazole-4-carboxylate + L-aspartate + ATP = (2S)-2-[5-amino-1-(5-phospho-beta-D-ribosyl)imidazole-4-carboxamido]succinate + ADP + phosphate + 2 H(+) [RHEA:22628]
  Evidence for the pathway: by sequence model

Sub-pathway: 5-formamido-1-(5-phospho-D-ribosyl)imidazole-4-carboxamide from 5-amino-1-(5-phospho-D-ribosyl)imidazole-4-carboxamide (10-formyl THF route)
Step 1 of 1: Bifunctional purine biosynthesis protein PurH, gene purH (PERMA_1500), UniProt C0QRH2, EC 2.1.2.3, 3.5.4.10
  (6R)-10-formyltetrahydrofolate + 5-amino-1-(5-phospho-beta-D-ribosyl)imidazole-4-carboxamide = 5-formamido-1-(5-phospho-D-ribosyl)imidazole-4-carboxamide + (6S)-5,6,7,8-tetrahydrofolate [RHEA:22192]
  IMP + H2O = 5-formamido-1-(5-phospho-D-ribosyl)imidazole-4-carboxamide [RHEA:18445]
  Evidence for the pathway: by sequence model

Sub-pathway: IMP from 5-formamido-1-(5-phospho-D-ribosyl)imidazole-4-carboxamide
Step 1 of 1: Bifunctional purine biosynthesis protein PurH, gene purH (PERMA_1500), UniProt C0QRH2, EC 2.1.2.3, 3.5.4.10
  (6R)-10-formyltetrahydrofolate + 5-amino-1-(5-phospho-beta-D-ribosyl)imidazole-4-carboxamide = 5-formamido-1-(5-phospho-D-ribosyl)imidazole-4-carboxamide + (6S)-5,6,7,8-tetrahydrofolate [RHEA:22192]
  IMP + H2O = 5-formamido-1-(5-phospho-D-ribosyl)imidazole-4-carboxamide [RHEA:18445]
  Evidence for the pathway: by sequence model
